carbon storage regulator CsrA regulon
Escherichia coli K-12 MG1655, RegulonDB 14.5

Regulator type: regulator
Targets: 14 genes (0 activated, 14 repressed, 0 both)
Sequences: binding site in capitals, flanks in lower case

Regulated transcription units and genes:
- ycdT: dgcT, probable diguanylate cyclase DgcT
    repressor, site ttaataatagAAAGGGATctacaaccta at -31.5 from the first gene; strong evidence (binding of purified proteins; inferred from expression pattern). PMID 18713317
    repressor, site tggtgtagctTTATGGAaaaagactat at 1.0 from the first gene; weak evidence (inferred from expression pattern; inferred from physical interaction). PMID 18713317
- dgcZ: dgcZ, diguanylate cyclase DgcZ
    repressor, site atagcgcgcaCAAGGAACtgtgaaaaag at -22.5 from the first gene; strong evidence (binding of purified proteins; inferred from expression pattern). PMID 18713317
    repressor, site gaactgtgaaAAAGGAGTggcaatgatc at -8.5 from the first gene; strong evidence (binding of purified proteins; inferred from expression pattern). PMID 18713317
- glgCAP: glgC, glucose-1-phosphate adenylyltransferase; glgA, glycogen synthase; glgP, glycogen phosphorylase
    repressor, site ctggcagggaCCTGCACACGGATTGtgtgtgttcc at -43.0 from the first gene; strong evidence (binding of purified proteins). PMID 12067347
    repressor, site gagatgataaAAAAGGAGttagtcatgg at -10.5 from the first gene; strong evidence (binding of purified proteins). PMID 12067347
- glgS: glgS, surface composition regulator
    repressor; weak evidence (inferred from expression pattern). PMID 8576033
- nhaR: nhaR, DNA-binding transcriptional activator NhaR
    repressor, site ccatcagtttGACAGGACGgtttaccggg at -57.0 from the first gene; strong evidence (inferred from direct assay; inferred from expression pattern; site mutation). PMID 22037401
    repressor, site tttcattgttATCAGGGAGagaaatgagc at -9.0 from the first gene; strong evidence (inferred from direct assay; inferred from expression pattern; site mutation). PMID 22037401
- pgaABCD: pgaA, partially deacetylated poly-β-1,6-N-acetyl-D-glucosamine export porin; pgaB, poly-β-1,6-N-acetyl-D-glucosamine N-deacetylase and β-1,6 glycoside hydrolase; pgaC, poly-N-acetyl-D-glucosamine synthase subunit PgaC; pgaD, poly-N-acetyl-D-glucosamine synthase subunit PgaD
    repressor, site attttggcaaTACATGGAGTaatacaggat at -13.5 from the first gene; confirmed evidence (binding of purified proteins; site mutation). PMID 15916613
    repressor, site catggagtaaTACAGGATGtattcaagta at -2.0 from the first gene; confirmed evidence (binding of purified proteins; site mutation). PMID 15916613
- evgA: evgA, DNA-binding transcriptional activator EvgA
    repressor, site tcattgcaaaGGGAataatctatg at -9.5 from the first gene; confirmed evidence (electrophoretic mobility shift assay with purified protein evidence; inferred from expression pattern; binding of purified proteins; site mutation). PMID 38319100, 38674581
- acnA: acnA, aconitate hydratase 1
    repressor, site ccctgtcattAAGGAGGagctatgtcg at -8.0 from the first gene; confirmed evidence (binding of purified proteins; inferred from expression pattern; site mutation). PMID 38674581
    repressor, site gttgcaggccAAAGAtaaaacttac at 47.0 from the first gene; confirmed evidence (binding of purified proteins; inferred from expression pattern; site mutation). PMID 38674581
- sdiA: sdiA, DNA-binding transcriptional dual regulator SdiA
    repressor, site tactatgcagGATAAGGATTTtttcagctgg at 11.0 from the first gene; confirmed evidence (binding of purified proteins; inferred from expression pattern; site mutation). PMID 21908661
    repressor, site gcgttttcagAGGATGGAGACcgcagaagag at 59.0 from the first gene; confirmed evidence (binding of purified proteins; inferred from expression pattern; site mutation). PMID 21908661
